Compound: Coagulation factor Va
KEGG compound C03780

Properties:
Sequence: (Light chain) SNNGNRRNYY IAAEEISWDY SEFVQRETDI EDSDDIPEDT TYKKVVFRKY LDSTFTKRDP RGEYEEHLGI LGPIIRAEVD DVIQVRFKNL ASRPYSLHAH GLSYEKSSEG KTYEDDSPEW FKEDNAVQPN SSYTYVWHAT ERSGPESPGS ACRAWAYYSA VNPEKDIHSG LIGPLLICQK GILHKDSNMP MDMREFVLLF MTFDEKKSWY YEKKSRSSWR LTSSEMKKSH EFHAINGMIY SLPGLKMYEQ EWVRLHLLNI GGSQDIHVVH FHGQTLLENG NKQHQLGVWP LLPGSFKTLE MKASKPGWWL LNTEVGENQR AGMQTPFLIM DRDCRMPMGL STGIISDSQI KASEFLGYWE PRLARLNNGG SYNAWSVEKL AAEFASKPWI QVDMQKEVII TGIQTQGAKH YLKSCYTTEF YVAYSSNQIN WQIFKGNSTR NVMYFNGNSD ASTIKENQFD PPIVARYIRI SPTRAYNRPT LRLELQGCEV NGCSTPLGME NGKIENKQIT ASSFKKSWWG DYWEPFRARL NAQGRVNAWQ AKANNNKQWL EIDLLKIKKI TAIITQGCKS LSSEMYVKSY TIHYSEQGVE WKPYRLKSSM VDKIFEGNTN TKGHVKNFFN PPIISRFIRV IPKTWNQSIA LRLELFGCDI Y (Heavy chain) AQLRQFYVAA QGISWSYRPE PTNSSLNLSV TSFKKIVYRE YEPYFKKEKP QSTISGLLGP TLYAEVGDII KVHFKNKADK PLSIHPQGIR YSKLSEGASY LDHTFPAEKM DDAVAPGREY TYEWSISEDS GPTHDDPPCL THIYYSHENL IEDFNSGLIG PLLICKKGTL TEGGTQKTFD KQIVLLFAVF DESKSWSQSS SLMYTVNGYV NGTMPDITVC AHDHISWHLL GMSSGPELFS IHFNGQVLEQ NHHKVSAITL VSATSTTANM TVGPEGKWII SSLTPKHLQA GMQAYIDIKN CPKKTRNLKK ITREQRRHMK RWEYFIAAEE VIWDYAPVIP ANMDKKYRSQ HLDNFSNQIG KHYKKVMYTQ YEDESFTKHT VNPNMKEDGI LGPIIRAQVR DTLKIVFKNM ASRPYSIYPH GVTFSPYEDE VNSSFTSGRN NTMIRAVQPG ETYTYKWNIL EFDEPTENDA QCLTRPYYSD VDIMRDIASG LIGLLLICKS RSLDRRGIQR AADIEQQAVF AVFDENKSWY LEDNINKFCE NPDEVKRDDP KFYESNIMST INGYVPESIT TLGFCFDDTV QWHFCSVGTQ NEILTIHFTG HSFIYGKRHE DTLTLFPMRG ESVTVTMDNV GTWMLTSMNS SPRSKKLRLK FRDVKCIPDD DEDSYEIFEP PESTVMATRK MHDRLEPEDE ESDADYDYQN RLAAALGIR
Type: Peptide
Organism: Homo sapiens

Pathways:
Complement and coagulation cascades (map04610)

Networks:
Coagulation cascade (nt06514)
